MNXR184043: reaction in the MetaNetX namespace

Reaction: acetyl-CoA + 15 malonyl-CoA + 19 NADPH = 18 CO2 + decarboxy-dehydroxy-demycosaminyl-nystatin + 19 NADP(+) + 19 CoA + 8 H2O
Not balanced or not checked.
Compounds:
- acetyl-CoA (MNXM1104266; chebi:57288), C23H34N7O17P3S, charge -4, SMILES CC(=O)SCCNC(=O)CCNC(=O)[C@H](O)C(C)(C)COP(=O)([O-])OP(=O)([O-])OC[C@H]1O[C@@H](N2C=NC3=C2N=CN=C3N)[C@H](O)[C@@H]1OP(=O)([O-])[O-]
- malonyl-CoA (MNXM1106093; chebi:57384), C24H33N7O19P3S, charge -5, SMILES CC(C)(COP(=O)([O-])OP(=O)([O-])OC[C@H]1O[C@@H](N2C=NC3=C2N=CN=C3N)[C@H](O)[C@@H]1OP(=O)([O-])[O-])[C@@H](O)C(=O)NCCC(=O)NCCSC(=O)CC(=O)[O-]
- NADPH (MNXM738702; chebi:57783), C21H26N7O17P3, charge -4, SMILES NC(=O)C1=CN([C@@H]2O[C@H](COP(=O)([O-])OP(=O)([O-])OC[C@H]3O[C@@H](N4C=NC5=C4N=CN=C5N)[C@H](OP(=O)([O-])[O-])[C@@H]3O)[C@@H](O)[C@H]2O)C=CC1
- CO2 (MNXM13; chebi:16526), CO2, charge 0, SMILES O=C=O
- decarboxy-dehydroxy-demycosaminyl-nystatin (MNXM148193; metacycM:CPD-17500), C41H66O11, charge 0, SMILES C[C@@H]1[C@H](O)[C@@H](C)/C=C/C=C/CC/C=C/C=C/C=C/C=C/[C@H](O)C[C@@H]2O[C@](O)(C[C@@H](O)CCC[C@@H](O)C[C@@H](O)C[C@@H](O)CC(=O)O[C@H]1C)C[C@H](O)[C@H]2C
- NADP(+) (MNXM5; chebi:58349), C21H25N7O17P3, charge -3, SMILES NC(=O)C1=CC=C[N+]([C@@H]2O[C@H](COP(=O)([O-])OP(=O)([O-])OC[C@H]3O[C@@H](N4C=NC5=C4N=CN=C5N)[C@H](OP(=O)([O-])[O-])[C@@H]3O)[C@@H](O)[C@H]2O)=C1
- CoA (MNXM727276; chebi:57287), C21H32N7O16P3S, charge -4, SMILES CC(C)(COP(=O)([O-])OP(=O)([O-])OC[C@H]1O[C@@H](N2C=NC3=C2N=CN=C3N)[C@H](O)[C@@H]1OP(=O)([O-])[O-])[C@@H](O)C(=O)NCCC(=O)NCCS
- H2O (WATER; mnx:WATER), H2O, charge 0, SMILES [H]O[H]

The same reaction in each source database:
- ModelSEED rxn41422: 19 NADPH + Acetyl-CoA + 37 H+ + 15 Malonyl-CoA = 8 H2O + 19 NADP + 19 CoA + 18 CO2 + decarboxy-dehydroxy-demycosaminyl-nystatin
